# NADP-dependent L-serine/L-allo-threonine dehydrogenase ydfG (ydfG, PA4907)

Organism: Pseudomonas aeruginosa PAO1
General function: Involved in oxidoreductase activity
Specific function: Catalyzes the NADP-dependent oxidation of L-allo- threonine to L-2-amino-3-keto-butyrate, which is spontaneously decarboxylated into aminoacetone. Also acts on L-serine, D-serine, D-threonine, D-3-hydroxyisobutyrate, L-3-hydroxyisobutyrate, D- glycerate and L-glycerate

## Pathways
Glycine, serine and threonine metabolism (pae00260); Pyrimidine metabolism (pae00240)

## Metabolites
2-Aminomalonate semialdehyde; 3-Hydroxyisobutyric acid; Aminoacetone; Carbon dioxide; D-Serine; D-Threonine; Hydrogen ion; L-2-Amino-3-oxobutanoic acid; L-Allothreonine; L-Serine; Malonic semialdehyde; NADP; NADPH

## Gene Ontology
Function: binding; catalytic activity; oxidoreductase activity
Process: metabolic process; oxidation reduction